Pathway figure: Chemical signaling schemas
Paper: Retinal Prosthetics, Optogenetics, and Chemical Photoswitches. Robert Marc, et al. ACS Chem Neurosci. 2014 Oct 15;5(10):895-901. PMC4210130, Figure 4

Caption: Chemical signaling schemas. (Panel A) Upstream stimulation by targeting ChR2 to either ON bipolar cells or the AII amacrine cell. In principle, this provides the most faithful pathway encoding, barring corruption by remodeling. (Panel B) Downstream stimulation by targeting ChR2 or DENAQ to ganglion cells. The entire ganglion cell stimulus-response domain is homogeneous, as we lack tools to differentially target and drive individual ganglion cells.
